MNXR132617: protein-serine/threonine phosphatase

Reaction: cdc2k (MNXM163771) + phosphate (MNXM9) = cdc2k-P (MNXM163772) + H2O (WATER)
Not balanced or not checked.
EC numbers: 3.1.3.16 (protein-serine/threonine phosphatase)

The same reaction in each source database:
- SABIO-RK 14093: H2O + cdc2k-P = Phosphate + cdc2k
